Published model iRS1563: Glucosinolate biosynthesis
Organism: Zea mays
1 reaction and 1 gene.
The model file names no subsystems; reactions are grouped by the subsystem or pathway that their identifiers have in BiGG, VMH, KEGG or MetaCyc, so a group may be only a fragment of its pathway.

1. L-methionine:2-oxo-acid aminotransferase; L-alpha-Amino acid transaminases:using miscellaneous 2-oxo acids/L-alpha-amino acids (R08618_c)
   L-Methionine + 2-Oxo acid <=> L-Amino acid + 4-Methylthio-2-oxobutanoic acid  (cytoplasm)
   Genes: LOC103627780 [GRMZM2G404762]